A mathematical model

Component x
  values: x = 3 cell, lamda = 2 cell per mm3, d = 0.01 first order rate constant
  d(x)/dtime = lamda - (d * x + beta * x * v)
Component y
  values: y = 6 cell, a = 0.33 first order rate constant
  d(y)/dtime = beta * x * v - (a * y + alpha * w * y)
Component z
  values: z = 0 cell, b = 2 first order rate constant
  d(z)/dtime = alpha * w * y - b * z
Component v
  values: v = 149 vir, k = 50 vir per cell, u = 2 first order rate constant
  d(v)/dtime = k * y - u * v
Component w
  values: w = 1 vir, c = 2000 vir per cell, q = 2 first order rate constant
  d(w)/dtime = c * z - q * w
Component model_parameters
  values: alpha = 0.004 mm3 per vir, beta = 0.004 mm3 per vir

This is A Dynamic Model For HIV-1 Therapy (CellML model).

Publication: PMID 12941536

This model has been built with the differential expressions in Revilla and Garcia-Ramos' 2003 paper for a dynamic model for HIV-1 therapy. This file is known to run in OpenCell to reproduce all panels in figure 2. The initial conditions [x, y, z, v, w] can be altered to replicate the different panels [single infected system (a): x=200, y=0, z=0, v=10^-6, w=0], [system with double infection (b): x=3, y=6, z=0, v=149, w=1], [alternate system with double infection (c): same as b, but alpha=0.016], and current parameterization is set to replicate figure2b. Note that in the paper, the figure diagrams are scaled logarithmically.
Current therapies for acquired immunodeficiency syndrome (AIDS) include inhibitors of the enzymes required for the replication of the human immunodeficiency virus (HIV-1). An alternative therapeutic approach uses genetically modified viruses which are then capable of regulating infections by other viruses. The genetically modified virus is able to infect and kill host cells which are already infected with HIV-1, resulting in a decrease in the viral load.
This information has been obtained from in vitro experiments. The potential effectiveness of this treatment for reducing viral load in vivo has not been tested. In the study described here, Revilla and Garcia-Ramos model the potential interactions between HIV-1, its host cell, and a recombinant virus in an in vivo context (see the figure below). Model simulations suggest that the use of recombinant viruses could be effective as a treatment for reducing an individual's HIV-1 load.
The complete original paper reference is cited below:
Fighting a virus with a virus: a dynamic model for HIV-1 therapy, Tomas Revilla and Gisela Garcia-Ramos, 2003, Mathematical Biosciences, 185, 191-203. PubMed ID: 12941536